Automatic matches of the figure's words to Homo sapiens gene names (unchecked): SRC, EGFR, MMP9, PTK2, MMP2, ESR2

Caption: Mechanisms of Eucommia in enhancing production performance and physiology in late-laying hens.(1): Liver antioxidant pathway involves EGFR, MMP2 and PTK2; (2): ESR2 and EGFR regulate follicular development and ovulation, affecting egg laying; (3): ESR1 and SRC regulate lipid metabolism. Purple font indicates active Eucommia components; Red font highlights key proteins in hens' production and physiological functions
Paper: Dietary supplementation with Eucommia ulmoides improves production performance, egg quality, meat characteristics and physiological status of aging laying hens. Jing Liu, et al. Poult Sci. 2026 Jan;105(1). PMC12723044, F6
Pathway figure: Eucommia in enhancing production performance and physiology in late-laying hens
